MNXR149753: 3beta-hydroxy-5alpha-steroid:NADP+ 3-oxidoreductase

Reaction: H(+) (MNXM1) + 5alpha-pregnane-3,20-dione (MNXM726449) + NADPH (MNXM738702) = NADP(+) (MNXM5) + 3beta-hydroxy-5alpha-pregnane-20-one (MNXM734599)
Mass and charge balanced.
Compounds:
- H(+) (MNXM1; mnx:PROTON), H, charge 1, SMILES [H+]
- 5alpha-pregnane-3,20-dione (MNXM726449; chebi:28952), C21H32O2, charge 0, SMILES CC(=O)[C@H]1CC[C@H]2[C@@H]3CC[C@H]4CC(=O)CC[C@]4(C)[C@H]3CC[C@]12C
- NADPH (MNXM738702; chebi:57783), C21H26N7O17P3, charge -4, SMILES NC(=O)C1=CN([C@@H]2O[C@H](COP(=O)([O-])OP(=O)([O-])OC[C@H]3O[C@@H](N4C=NC5=C4N=CN=C5N)[C@H](OP(=O)([O-])[O-])[C@@H]3O)[C@@H](O)[C@H]2O)C=CC1
- NADP(+) (MNXM5; chebi:58349), C21H25N7O17P3, charge -3, SMILES NC(=O)C1=CC=C[N+]([C@@H]2O[C@H](COP(=O)([O-])OP(=O)([O-])OC[C@H]3O[C@@H](N4C=NC5=C4N=CN=C5N)[C@H](OP(=O)([O-])[O-])[C@@H]3O)[C@@H](O)[C@H]2O)=C1
- 3beta-hydroxy-5alpha-pregnane-20-one (MNXM734599; chebi:11909), C21H34O2, charge 0, SMILES CC(=O)[C@H]1CC[C@H]2[C@@H]3CC[C@H]4C[C@@H](O)CC[C@]4(C)[C@H]3CC[C@]12C
EC numbers: 1.1.1.278 (3beta-hydroxy-5alpha-steroid dehydrogenase)

The same reaction in each source database:
- KEGG R07138 (3beta-hydroxy-5alpha-steroid:NADP+ 3-oxidoreductase): Isopregnanolone + NADP+ <=> 5alpha-Pregnane-3,20-dione + NADPH + H+
- MetaCyc 1.1.1.278-RXN: 3beta-hydroxy-5alpha-pregnane-20-one + NADP+ <=> H+ + 5alpha-dihydroprogesterone + NADPH
- Rhea 18137: 3beta-hydroxy-5alpha-pregnane-20-one + NADP(+) = 5alpha-pregnane-3,20-dione + NADPH + H(+)
- ModelSEED rxn04936 (3beta-hydroxy-5alpha-steroid:NADP+ 3-oxidoreductase; 3beta-hydroxy-5alpha-steroid dehydrogenase; R07138): NADP + 3beta-Hydroxy-5alpha-pregnane-20-one = NADPH + H+ + 5alpha-Pregnane-3,20-dione
